MNXR146094: Spermine oxidase

Reaction: spermidine (MNXM124) + H2O2 (MNXM732620) + 3-aminopropanal (MNXM736082) = spermine (MNXM408) + O2 (MNXM735438) + H2O (WATER)
Mass and charge balanced.
Compounds:
- spermidine (MNXM124; chebi:57834), C7H22N3, charge 3, SMILES [NH3+]CCCC[NH2+]CCC[NH3+]
- H2O2 (MNXM732620; chebi:16240), H2O2, charge 0, SMILES [H]OO[H]
- 3-aminopropanal (MNXM736082; chebi:58374), C3H8NO, charge 1, SMILES [NH3+]CCC=O
- spermine (MNXM408; chebi:45725), C10H30N4, charge 4, SMILES [NH3+]CCC[NH2+]CCCC[NH2+]CCC[NH3+]
- O2 (MNXM735438; chebi:15379), O2, charge 0, SMILES O=O
- H2O (WATER; mnx:WATER), H2O, charge 0, SMILES [H]O[H]
EC numbers: 1.5.3; 1.5.3.13 (N(1)-acetylpolyamine oxidase); 1.5.3.16 (spermine oxidase); 1.5.3.17 (non-specific polyamine oxidase)

The same reaction in each source database:
- BiGG SMOX (Spermine oxidase): Hydrogen peroxide + Spermidine + Beta-Aminopropion aldehyde = H2O H2O + O2 O2 + Spermine C10H30N4
- KEGG R09076 (spermidine:oxygen oxidoreductase (spermidine-forming)): Spermine + Oxygen + H2O <=> Spermidine + 3-Aminopropanal + Hydrogen peroxide
- MetaCyc RXN-9015: spermine + dioxygen + H2O => spermidine + 3-aminopropanal + hydrogen peroxide
- Rhea 25804: spermine + O2 + H2O = 3-aminopropanal + spermidine + H2O2
- SABIO-RK 7728: H2O + O2 + Spermine = H2O2 + 3-Aminopropanal + Spermidine
- ModelSEED rxn13388 (spermidine:oxygen oxidoreductase (spermidine-forming); AtPAO1; AtPAO3; AtPAO4; Fms1; PAOh1 (ambiguous); PAOh1/SMO; R09076; SMO; SMO(PAOh1); SMO/PAOh1; SMO5; mSMO; mSMOmu; non-specific polyamine oxidase; polyamine oxidase (ambiguous); polyamine:oxygen oxidoreductase (3-aminopropanal or 3-acetamidopropanal-forming); poylamine oxidase; spermine oxidase): H2O + O2 + Spermine = H2O2 + Spermidine + 3-Aminopropanal
- ModelSEED rxn17248 (AtPAO1; AtPAO3; AtPAO4; Fms1; PAOh1 (ambiguous); PAOh1/SMO; RXN-9015.x; SMO; SMO(PAOh1); SMO/PAOh1; SMO5; mSMO; mSMOmu; non-specific polyamine oxidase; polyamine oxidase (ambiguous); polyamine:oxygen oxidoreductase (3-aminopropanal or 3-acetamidopropanal-forming); poylamine oxidase; spermidine:oxygen oxidoreductase (spermidine-forming); spermine oxidase): H2O + O2 + Spermine = H2O2 + Spermidine + 3-Aminopropanal
- VMH HMR_4078: Water + O2 + spermine(4+) => beta-Aminopropion aldehyde + Hydrogen peroxide + Spermidine
